Menaquinone biosynthesis in Nitrobacter hamburgensis (strain DSM 10229 / NCIMB 13809 / X14)

Class: Quinol/quinone metabolism

Sub-pathway: menaquinol from 1,4-dihydroxy-2-naphthoate
Step 2 of 2: Ubiquinone/menaquinone biosynthesis C-methyltransferase UbiE, gene ubiE (Nham_0049), UniProt Q1QS47, EC 2.1.1.163, 2.1.1.201
  a 2-demethylmenaquinol + S-adenosyl-L-methionine = a menaquinol + S-adenosyl-L-homocysteine + H(+) [RHEA:42640]
  a 2-methoxy-6-(all-trans-polyprenyl)benzene-1,4-diol + S-adenosyl-L-methionine = a 5-methoxy-2-methyl-3-(all-trans-polyprenyl)benzene-1,4-diol + S-adenosyl-L-homocysteine + H(+) [RHEA:28286]
  Function: Methyltransferase required for the conversion of demethylmenaquinol (DMKH2) to menaquinol (MKH2) and the conversion of 2-polyprenyl-6-methoxy-1,4-benzoquinol (DDMQH2) to 2-polyprenyl-3-methyl-6-methoxy-1,4-benzoquinol (DMQH2).
  Evidence for the pathway: by sequence model
